D-mannonate:NADP+ 6-oxidoreductase
KEGG reaction R02456

Equation:
D-Mannonate + NADP+ <=> D-Mannuronate + NADPH + H+

Compounds:
NADPH (C00005, C21H30N7O17P3)
NADP+ (C00006, C21H29N7O17P3)
H+ (C00080, H)
D-Mannonate (C00514, C6H12O7)
D-Mannuronate (C02024, C6H10O7)

Substrate-product pairs:
NADPH / NADP+ (RC00001)
D-Mannonate / D-Mannuronate (RC00108)

Enzymes:
1.2.1.35 Transferred to (EC 1.1.1.131)

Comment:
NAD+ (see R02455)

Cross-references:
RHEA: 10639
